Regulon: glmS regulon
Organism: Clostridium bartlettii DSM 16795
Source: RegPrecise 3
Regulator type: RNA regulatory element
Size: 1 genes in 1 operons
Method: comparative genomics reconstruction; positions are relative to the first gene's start codon
Biological process: Amino sugar metabolism
Effector: Glucosamine-6-phosphate
Regulator family: RF00234
Regulog: glmS - Clostridiaceae

Regulated operons:
Operon glmS
  Element: TAGTGTTTATAAAGC... at -205 (score 90.9)
  glmS (CLOBAR_00755): Glucosamine--fructose-6-phosphate aminotransferase [isomerizing] (EC 2.6.1.16)
